AADACL4 (Homo sapiens): relations recorded in Comparative Toxicogenomics Database

AADACL4 is affected by benzo[a]pyrene [PMID 27901495]; paracetamol [PMID 26690555]; permethrin [PMID 37047231].